Reaction catalysed:
- Selective cleavage of 103-Arg-|-Ser-104 and 124-Ile-|-Ile-125 bonds in Limulus clotting factor B to form activated factor B. Cleavage of -Pro-Arg-|-Xaa- bonds in synthetic substrates

Swiss-Prot proteins (2 in 2 organisms):
- Carcinoscorpius rotundicauda (Mangrove horseshoe crab) (Limulus rotundicauda): Q26422
- Tachypleus tridentatus (Japanese horseshoe crab): P28175

This is EC 3.4.21.84, limulus clotting factor C.
Class: Hydrolases (EC 3.-.-.-) > Acting on peptide bonds (peptidases) (EC 3.4.-.-) > Serine endopeptidases (EC 3.4.21.-)
Comments:
- From the hemocyte granules of the horseshoe crabs Limulus and Tachypleus.
- Factor C is activated by Gram-negative bacterial lipopolysaccharides and chymotrypsin.
- Inhibited by antithrombin III.
- Belongs to peptidase family S1.
